4-oxo-4-(3-pyridyl)butanoic acid
Homo sapiens, Comparative Toxicogenomics Database, MeSH C117711

Interactions in context:
- CYP2A13 protein results in increased abundance of 4-oxo-4-(3-pyridyl)butanoic acid (PMID 27567546)
- [CYP2A13 protein results in increased metabolism of 4-(N-methyl-N-nitrosamino)-1-(3-pyridyl)-1-butanone] which results in increased abundance of 4-oxo-4-(3-pyridyl)butanoic acid (PMID 27567546)
